Relations of Homo sapiens TMEM200B in Comparative Toxicogenomics Database, through Pathway Commons
Pathway Commons computed the links between genes from records about chemicals. Many just mean that two genes share a chemical or a treatment in the cited papers.

TMEM200B has its expression controlled by NOG [PMID 27188386]; TGFB1 [PMID 30165855].
TMEM200B is affected by 17beta-estradiol [PMID 30165855]; CGP 52608 [PMID 28238834]; N(alpha)-methyl-L-tryptophan [PMID 31054353]; Resveratrol [PMID 23557933]; aflatoxin B1 [PMID 27153756]; benzo[a]pyrene [PMID 27901495]; bisphenol A [PMID 31601247]; calcitriol [PMID 26485663]; dorsomorphin [PMID 27188386]; entinostat [PMID 26272509, 27188386]; ethylparaben [PMID 37690743]; methylarsonous acid [PMID 23487506]; trichostatin A [PMID 24935251]; valproic acid [PMID 24935251, 25979313, 29154799].
TMEM200B is in a complex with RORA.